How the Innate Immune System of the Blood Contributes to Systemic Pathology in COVID-19-Induced ARDS and Provides Potential Targets for Treatment
How the Innate Immune System of the Blood Contributes to Systemic Pathology in COVID-19-Induced ARDS and Provides Potential Targets for Treatment. Bo Nilsson, et al. Front Immunol. 2022;13:840137. PMC8957861, F1

Physiological and pathological conditions and treatments involving IIIS activation. The IIIS consists of the cascade systems of the blood: the complement system (A), the contact or kallikrein/kinin system (KKS) (B), the tissue factor (TF) pathway of the coagulation system (C), and the fibrinolytic system (D). Activation of IIIS occur in response to physiological stimuli such as microorganisms or necrotic, apoptotic or virus infected cells (top in figure), which leads to thromboinflammation. But also during pathological or therapeutic conditions such as ischemia during transplantation, or treatment with biomaterials e.g. stents, intravascular devices, and extracorporeal treatment (bottom in figure) a similar reaction occur. (A) The complement system has three activation pathways, which are triggered by different recognition molecules. The classical pathway (CP) is initiated by C1q, which binds to antigen bound IgG and IgM, but also to negatively charged surfaces and target-bound pentraxins e.g. CRP and pentraxin 3. The lectin pathway (LP) is activated by a number of carbohydrate binding proteins (lectins) such as mannan binding lectin (MBL), Ficolin-1, -2, -3 and Collectin 10/11 (). The alternative pathway (AP) is be activated/regulated by surface-specific binding of factor H, C3 or properdin to a target, and has its main role as an amplifier. Complement activation leads to assembly of two enzyme complexes C4bC2a and C3bBb, which cleave C3 into the anaphylatoxin C3a and surface bound C3b (opsonization) and cleaves C5, which initiates the formation of the membrane attack complex (MAC) and the more potent anaphylatoxin C5a. (B) The primary function of the kallikrein/kinin and coagulation systems is in hemostasis but both systems are also engaged in inflammation. The recognition molecule in the contact/KK system is factor XII (FXII), which is activated, e.g., by negatively charged molecules such as LPS, glycosaminoglycans or extracellular matrix molecules exposed to the blood stream. The KK system also initiates an amplification loop, which involves prekallikrein that cleaves high molecular-weight kininogen (HMWK) leading to the generation of the proinflammatory mediator bradykinin (BK). (C) The main physiological trigger of coagulation, tissue factor (TF), is exposed in a functionally active form only after damage to vessels and activation of blood cells including platelets. It thereby initiates the extrinsic part of the coagulation cascade, which leads to formation of high amounts of thrombin. (D) The fibrinolytic system is initiated when urokinase or tissue plasminogen activator (tPA) activate plasminogen to plasmin, which degrades a formed fibrin network to soluble fibrin fragments. Please see the text for information on the roles of monocytes, PMNs and platelets.

Possible Homo sapiens genes, matched automatically to the figure's text: CRP, CP, C3, PLG, TF
Possible Mus musculus genes, matched automatically to the figure's text: Crp, Cp, ap, C3, Plg
